acacetin biosynthesis (MetaCyc pathway; reactions matched in BKMS-react)

1. S-adenosyl-L-methionine + apigenin = S-adenosyl-L-homocysteine + acacetin
   enzyme: apigenin 4'-O-methyltransferase (EC 2.1.1.75); kaempferol 4'-O-methyltransferase (EC 2.1.1.155); flavonoid 4'-O-methyltransferase (EC 2.1.1.231)
   note: apigenin 4'-O-methyltransferase; natural substrates
   ids: KEGG R03571; MetaCyc APIGENIN-4-O-METHYLTRANSFERASE-RXN; SABIO-RK 3354; BRENDA BR43917
Gene names in square brackets are Swiss-Prot proteins with that EC number.